YGR111W (SGD:S000003343)
GO-CAM causal activity model. Organism: Saccharomyces cerevisiae S288C.

Annotated activities:
- YGR111W acts in regulation of cell size [PMID 12089449]
- YGR111W has no recorded molecular function [GO_REF:0000015]
Other statements:
- YGR111W (located in cytoplasm) [PMID 14562095]
- YGR111W (located in nucleus) [PMID 14562095]